Curated chemical-gene interactions, Comparative Toxicogenomics Database
Organism: Rattus norvegicus

The compound results in decreased expression of mRNA:
- Stc1 (PMID 17438129)

Interactions in context:
- [the compound co-treated with Ascorbic Acid co-treated with Dexamethasone] affects the expression of BGLAP mRNA (PMID 27028516)
- Hydrogen Peroxide affects the reaction [[the compound co-treated with Ascorbic Acid co-treated with Dexamethasone] affects the expression of BGLAP mRNA] (PMID 27028516)
- Quercetin affects the reaction [Hydrogen Peroxide affects the reaction [[the compound co-treated with Ascorbic Acid co-treated with Dexamethasone] affects the expression of BGLAP mRNA]] (PMID 27028516)
- [Ascorbic Acid co-treated with the compound] results in increased expression of BMP1 mRNA (PMID 15994055)
- [Ascorbic Acid co-treated with the compound] results in increased expression of BMP2 mRNA (PMID 15994055)
- [Ascorbic Acid co-treated with the compound] results in increased expression of BMP2 protein (PMID 27387537)
- Dexamethasone inhibits the reaction [[Ascorbic Acid co-treated with the compound] results in increased expression of BMP2 protein] (PMID 27387537)
- ginsenoside Rg3 inhibits the reaction [Dexamethasone inhibits the reaction [[Ascorbic Acid co-treated with the compound] results in increased expression of BMP2 protein]] (PMID 27387537)
- NOG protein inhibits the reaction [ginsenoside Rg3 inhibits the reaction [Dexamethasone inhibits the reaction [[Ascorbic Acid co-treated with the compound] results in increased expression of BMP2 protein]]] (PMID 27387537)
- [Ascorbic Acid co-treated with the compound] results in increased expression of BMP3 mRNA (PMID 15994055)
- [Ascorbic Acid co-treated with the compound] results in increased expression of BMP7 mRNA (PMID 15994055)
- [Ascorbic Acid co-treated with the compound] results in increased expression of BMPR1A protein (PMID 27387537)
- Dexamethasone inhibits the reaction [[Ascorbic Acid co-treated with the compound] results in increased expression of BMPR1A protein] (PMID 27387537)
- ginsenoside Rg3 inhibits the reaction [Dexamethasone inhibits the reaction [[Ascorbic Acid co-treated with the compound] results in increased expression of BMPR1A protein]] (PMID 27387537)
- NOG protein inhibits the reaction [ginsenoside Rg3 inhibits the reaction [Dexamethasone inhibits the reaction [[Ascorbic Acid co-treated with the compound] results in increased expression of BMPR1A protein]]] (PMID 27387537)
- [the compound co-treated with Ascorbic Acid co-treated with Dexamethasone] affects the expression of GCLC mRNA (PMID 27028516)
- Hydrogen Peroxide affects the reaction [[the compound co-treated with Ascorbic Acid co-treated with Dexamethasone] affects the expression of GCLC mRNA] (PMID 27028516)
- Quercetin affects the reaction [Hydrogen Peroxide affects the reaction [[the compound co-treated with Ascorbic Acid co-treated with Dexamethasone] affects the expression of GCLC mRNA]] (PMID 27028516)
- [Ascorbic Acid co-treated with the compound] results in increased expression of GDF10 mRNA (PMID 15994055)
- [the compound co-treated with Ascorbic Acid co-treated with Dexamethasone] affects the expression of HMOX1 mRNA (PMID 27028516)
- [the compound co-treated with Ascorbic Acid co-treated with Dexamethasone] affects the expression of HMOX1 protein (PMID 27028516)
- Hydrogen Peroxide affects the reaction [[the compound co-treated with Ascorbic Acid co-treated with Dexamethasone] affects the expression of HMOX1 mRNA] (PMID 27028516)
- Hydrogen Peroxide affects the reaction [[the compound co-treated with Ascorbic Acid co-treated with Dexamethasone] affects the expression of HMOX1 protein] (PMID 27028516)
- Hydrogen Peroxide affects the reaction [Quercetin affects the reaction [[the compound co-treated with Ascorbic Acid co-treated with Dexamethasone] affects the expression of HMOX1 mRNA]] (PMID 27028516)
- Hydrogen Peroxide affects the reaction [Quercetin affects the reaction [[the compound co-treated with Ascorbic Acid co-treated with Dexamethasone] affects the expression of HMOX1 protein]] (PMID 27028516)
- Quercetin affects the reaction [[the compound co-treated with Ascorbic Acid co-treated with Dexamethasone] affects the expression of HMOX1 mRNA] (PMID 27028516)
- Quercetin affects the reaction [[the compound co-treated with Ascorbic Acid co-treated with Dexamethasone] affects the expression of HMOX1 protein] (PMID 27028516)
- Quercetin affects the reaction [Hydrogen Peroxide affects the reaction [[the compound co-treated with Ascorbic Acid co-treated with Dexamethasone] affects the expression of HMOX1 protein]] (PMID 27028516)
- [the compound co-treated with Ascorbic Acid co-treated with Dexamethasone] affects the expression of IBSP mRNA (PMID 27028516)
- Hydrogen Peroxide affects the reaction [[the compound co-treated with Ascorbic Acid co-treated with Dexamethasone] affects the expression of IBSP mRNA] (PMID 27028516)
- Quercetin affects the reaction [Hydrogen Peroxide affects the reaction [[the compound co-treated with Ascorbic Acid co-treated with Dexamethasone] affects the expression of IBSP mRNA]] (PMID 27028516)
- NOG protein inhibits the reaction [ginsenoside Rg3 inhibits the reaction [Dexamethasone inhibits the reaction [[Ascorbic Acid co-treated with the compound] results in increased expression of RUNX2 protein]]] (PMID 27387537)
- [Ascorbic Acid co-treated with the compound] results in increased expression of RUNX2 protein (PMID 27387537)
- [the compound co-treated with Ascorbic Acid co-treated with Dexamethasone] affects the expression of RUNX2 mRNA (PMID 27028516)
- Dexamethasone inhibits the reaction [[Ascorbic Acid co-treated with the compound] results in increased expression of RUNX2 protein] (PMID 27387537)
- ginsenoside Rg3 inhibits the reaction [Dexamethasone inhibits the reaction [[Ascorbic Acid co-treated with the compound] results in increased expression of RUNX2 protein]] (PMID 27387537)
- Hydrogen Peroxide affects the reaction [[the compound co-treated with Ascorbic Acid co-treated with Dexamethasone] affects the expression of RUNX2 mRNA] (PMID 27028516)
- Quercetin affects the reaction [Hydrogen Peroxide affects the reaction [[the compound co-treated with Ascorbic Acid co-treated with Dexamethasone] affects the expression of RUNX2 mRNA]] (PMID 27028516)

Effects on cell and tissue processes:
- [Ascorbic Acid co-treated with the compound] results in increased alkaline phosphatase activity, in Skull, Osteoblasts, Cells, Cultured (PMID 27387537)
- [[Ascorbic Acid co-treated with the compound] results in increased osteoblast differentiation] which results in increased alkaline phosphatase activity, in Skull, Osteoblasts, Cells, Cultured (PMID 27387537)
- Dexamethasone inhibits the reaction [[Ascorbic Acid co-treated with the compound] results in increased alkaline phosphatase activity], in Skull, Osteoblasts, Cells, Cultured (PMID 27387537)
- ginsenoside Rg3 inhibits the reaction [Dexamethasone inhibits the reaction [[Ascorbic Acid co-treated with the compound] results in increased alkaline phosphatase activity]], in Skull, Osteoblasts, Cells, Cultured (PMID 27387537)
- NOG protein inhibits the reaction [ginsenoside Rg3 inhibits the reaction [Dexamethasone inhibits the reaction [[Ascorbic Acid co-treated with the compound] results in increased alkaline phosphatase activity]]], in Skull, Osteoblasts, Cells, Cultured (PMID 27387537)
- [Ascorbic Acid co-treated with the compound] results in increased bone mineralization, in Skull, Osteoblasts, Cells, Cultured (PMID 27387537)
- [[Ascorbic Acid co-treated with the compound] results in increased osteoblast differentiation] which results in increased bone mineralization, in Skull, Osteoblasts, Cells, Cultured (PMID 27387537)
- [the compound co-treated with Ascorbic Acid co-treated with Dexamethasone] results in increased bone mineralization, in Fetus, Skull, Cells, Cultured (PMID 27028516)
- Dexamethasone inhibits the reaction [[Ascorbic Acid co-treated with the compound] results in increased bone mineralization], in Skull, Osteoblasts, Cells, Cultured (PMID 27387537)
- ginsenoside Rg3 inhibits the reaction [Dexamethasone inhibits the reaction [[Ascorbic Acid co-treated with the compound] results in increased bone mineralization]], in Skull, Osteoblasts, Cells, Cultured (PMID 27387537)
- Hydrogen Peroxide inhibits the reaction [[the compound co-treated with Ascorbic Acid co-treated with Dexamethasone] results in increased bone mineralization], in Fetus, Skull, Cells, Cultured (PMID 27028516)
- NOG protein inhibits the reaction [ginsenoside Rg3 inhibits the reaction [Dexamethasone inhibits the reaction [[Ascorbic Acid co-treated with the compound] results in increased bone mineralization]]], in Skull, Osteoblasts, Cells, Cultured (PMID 27387537)
- Quercetin inhibits the reaction [Hydrogen Peroxide inhibits the reaction [[the compound co-treated with Ascorbic Acid co-treated with Dexamethasone] results in increased bone mineralization]], in Fetus, Skull, Cells, Cultured (PMID 27028516)
- [the compound co-treated with Ascorbic Acid co-treated with Dexamethasone] affects collagen biosynthetic process, in Fetus, Skull, Cells, Cultured (PMID 27028516)
- Hydrogen Peroxide affects the reaction [[the compound co-treated with Ascorbic Acid co-treated with Dexamethasone] affects collagen biosynthetic process], in Fetus, Skull, Cells, Cultured (PMID 27028516)
- Quercetin affects the reaction [Hydrogen Peroxide affects the reaction [[the compound co-treated with Ascorbic Acid co-treated with Dexamethasone] affects collagen biosynthetic process]], in Fetus, Skull, Cells, Cultured (PMID 27028516)
- [acetosulfame affects metabolic process] which results in decreased abundance of the compound, in Feces (PMID 35588986)
- cobaltous chloride promotes the reaction [[Dexamethasone co-treated with Ascorbic Acid co-treated with the compound] results in increased ossification], in Bone Marrow, Mesenchymal Stem Cells, Cells, Cultured (PMID 31472278)
- [Dexamethasone co-treated with ascorbate-2-phosphate co-treated with the compound] results in increased ossification, in Molar, Dental Pulp, Stem Cells, Cells, Cultured, Osteoblasts (PMID 28758259)
- [Dexamethasone co-treated with Ascorbic Acid co-treated with the compound] results in increased ossification, in Bone Marrow, Mesenchymal Stem Cells, Cells, Cultured (PMID 31472278)
- iodopravadoline inhibits the reaction [cobaltous chloride promotes the reaction [[Dexamethasone co-treated with Ascorbic Acid co-treated with the compound] results in increased ossification]], in Bone Marrow, Mesenchymal Stem Cells, Cells, Cultured (PMID 31472278)
- iodopravadoline inhibits the reaction [[Dexamethasone co-treated with Ascorbic Acid co-treated with the compound] results in increased ossification], in Bone Marrow, Mesenchymal Stem Cells, Cells, Cultured (PMID 31472278)
- [the compound co-treated with Ascorbic Acid co-treated with Dexamethasone] results in increased osteoblast development, in Fetus, Skull, Cells, Cultured (PMID 27028516)
- Hydrogen Peroxide inhibits the reaction [[the compound co-treated with Ascorbic Acid co-treated with Dexamethasone] results in increased osteoblast development], in Fetus, Skull, Cells, Cultured (PMID 27028516)
- Quercetin inhibits the reaction [Hydrogen Peroxide inhibits the reaction [[the compound co-treated with Ascorbic Acid co-treated with Dexamethasone] results in increased osteoblast development]], in Fetus, Skull, Cells, Cultured (PMID 27028516)
- [Ascorbic Acid co-treated with the compound] results in increased osteoblast differentiation, in Skull, Osteoblasts, Cells, Cultured (PMID 27387537)
- [Dexamethasone co-treated with the compound co-treated with Ascorbic Acid] results in increased positive regulation of osteoblast differentiation, in Bone Marrow Cells, Stem Cells, Cells, Cultured (PMID 30639440)

Compound: beta-glycerophosphoric acid (MeSH C031463)
